Reaction: H2O + 5-FAM-TSATLQSGFRK(QXL520)-NH2 <-> 5-FAM-TSATLQ + SGFRK(QXL520)-NH2 (SABIO-RK)

SARS coronavirus: SARS coronavirus main proteinase (EC 3.4.22.69), 1a (P0C6U8), rep (P0C6X7). Source: Identification of novel drug scaffolds for inhibition of SARS-CoV 3-Chymotrypsin-like protease using virtual and high-throughput screenings. Version 2 (PMID 24332657).
  H2O + 5-FAM-TSATLQSGFRK(QXL520)-NH2 => 5-FAM-TSATLQ + SGFRK(QXL520)-NH2; rate law Michaelis-Menten; recombinant; pH 7.5, 22 °C; kcat/Km(5-FAM-TSATLQSGFRK(QXL520)-NH2) 6.49e+05 M^-1 s^-1, concentration(5-FAM-TSATLQSGFRK(QXL520)-NH2) 0 to 0.0001 M, Km(5-FAM-TSATLQSGFRK(QXL520)-NH2) 1.61e-05 ± 8e-07 M, concentration(unknown compound) 1e-07 M, kcat 10.9 s^-1
  H2O + 5-FAM-TSATLQSGFRK(QXL520)-NH2 => SGFRK(QXL520)-NH2 + 5-FAM-TSATLQ; inhibited by 2-[2-(2-Hydroxy-ethylamino)-benzoimidazol-1-yl]-1-(4-methoxy-phenyl)-ethanone
  5-FAM-TSATLQSGFRK(QXL520)-NH2 + H2O => 5-FAM-TSATLQ + SGFRK(QXL520)-NH2; inhibited by N-Furan-2-ylmethyl-2-[methanesulfonyl-(4-methoxy-phenyl)-amino]-acetamide
  H2O + 5-FAM-TSATLQSGFRK(QXL520)-NH2 => SGFRK(QXL520)-NH2 + 5-FAM-TSATLQ; inhibited by 3-{1-[2-(2-Methoxyethoxy)ethyl]-1H-benzimidazol-2-yl}-1-propanol
  H2O + 5-FAM-TSATLQSGFRK(QXL520)-NH2 => 5-FAM-TSATLQ + SGFRK(QXL520)-NH2; inhibited by N-(1,3-Benzodioxol-5-ylmethyl)-4-ethoxy-3-methylbenzenesulfonamide
SARS coronavirus: SARS coronavirus main proteinase (EC 3.4.22.69), rep (P0C6X7), 1a (P0C6U8). Source: Identification of novel drug scaffolds for inhibition of SARS-CoV 3-Chymotrypsin-like protease using virtual and high-throughput screenings. Version 2 (PMID 24332657).
  H2O + 5-FAM-TSATLQSGFRK(QXL520)-NH2 => SGFRK(QXL520)-NH2 + 5-FAM-TSATLQ; inhibited by 4-Chloro-N-(1-methyl-1H-benzimidazol-5-yl)benzamide; rate law Competitive inhibition; recombinant; pH 7.5, 22 °C; Ki(4-Chloro-N-(1-methyl-1H-benzimidazol-5-yl)benzamide) 2.75e-05 M, concentration(5-FAM-TSATLQSGFRK(QXL520)-NH2) 0 to 0.0002 M, concentration(unknown compound) 1e-07 M, concentration(4-Chloro-N-(1-methyl-1H-benzimidazol-5-yl)benzamide) 0 to 0.0002 M
  H2O + 5-FAM-TSATLQSGFRK(QXL520)-NH2 => 5-FAM-TSATLQ + SGFRK(QXL520)-NH2; inhibited by 8-Trifluoromethyladenine; rate law Mixed inhibition; recombinant; pH 7.5, 22 °C; Ki(8-Trifluoromethyladenine) 1.11e-05 M, concentration(unknown compound) 1e-07 M, concentration(5-FAM-TSATLQSGFRK(QXL520)-NH2) 0 to 0.0002 M, concentration(8-Trifluoromethyladenine) 0 to 0.0002 M
  H2O + 5-FAM-TSATLQSGFRK(QXL520)-NH2 => 5-FAM-TSATLQ + SGFRK(QXL520)-NH2; inhibited by 4-Chloro-N-(1-methyl-1H-benzimidazol-5-yl)benzamide
  5-FAM-TSATLQSGFRK(QXL520)-NH2 + H2O => SGFRK(QXL520)-NH2 + 5-FAM-TSATLQ; inhibited by 8-Trifluoromethyladenine
  H2O + 5-FAM-TSATLQSGFRK(QXL520)-NH2 => SGFRK(QXL520)-NH2 + 5-FAM-TSATLQ; inhibited by N-Furan-2-ylmethyl-2-[methanesulfonyl-(4-methoxy-phenyl)-amino]-acetamide
  5-FAM-TSATLQSGFRK(QXL520)-NH2 + H2O => 5-FAM-TSATLQ + SGFRK(QXL520)-NH2; inhibited by 3-[1-(2-Phenoxyethyl)benzimidazol-2-yl]propan-1-ol
  5-FAM-TSATLQSGFRK(QXL520)-NH2 + H2O => SGFRK(QXL520)-NH2 + 5-FAM-TSATLQ; inhibited by 3-{1-[2-(2-Methoxyethoxy)ethyl]-1H-benzimidazol-2-yl}-1-propanol
  H2O + 5-FAM-TSATLQSGFRK(QXL520)-NH2 => 5-FAM-TSATLQ + SGFRK(QXL520)-NH2; inhibited by (2S)-2-(Benzenesulfonamido)-N-[(2-methoxyphenyl)methyl]propanamide
  H2O + 5-FAM-TSATLQSGFRK(QXL520)-NH2 => 5-FAM-TSATLQ + SGFRK(QXL520)-NH2; inhibited by N-Cyclopentyl-2-(N-methyl3-chlorobenzenesulfonamido)acetamide
  H2O + 5-FAM-TSATLQSGFRK(QXL520)-NH2 => 5-FAM-TSATLQ + SGFRK(QXL520)-NH2; inhibited by Alexidine dihydrochloride